Reaction: 20000 ADP (MNXM40333) + 20000 phosphate (MNXM9) = BIOMASS + 4.01 GMP (MNXM1101285) + 0.01 (6R)-5,10-methylene-5,6,7,8-tetrahydrofolate (MNXM1102150) + 0.01 (6R)-10-formyltetrahydrofolate (MNXM1102376) + 2.2 CMP (MNXM1103302) + 0.01 (6S)-5,6,7,8-tetrahydrofolate (MNXM1103936) + 2.39 UMP (MNXM1104823) + 6.6 L-alanine (MNXM1105732) + 1.22 N-acetyl-alpha-D-glucosamine 1-phosphate (MNXM1105798) + 0.38 N-acetyl-D-glucosamine (MNXM1105935) + 5.21 L-leucine (MNXM1106761) + 1.78 UDP-N-acetyl-alpha-D-muramate (MNXM1107410) + 1.45 L-histidine (MNXM1107769) + 4.48 L-asparagine (MNXM1107821) + 2.12 L-proline (MNXM114) + 5.3 Glucosyl Phosphoglycerol (SA) (MNXM11696) + 0.01 putrescine (MNXM118) + 0.01 spermidine (MNXM124) + 0.23 D-Glucosamine 1-phosphate (MNXM1364051) + 0.01 FAD (MNXM1364149) + 5.45 L-lysine (MNXM1364268) + 4.48 L-aspartate (MNXM1364497) + 2.54 L-threonine (MNXM142) + 4.12 L-valine (MNXM199) + 0.73 dTMP (MNXM257) + 0.53 dCMP (MNXM266) + 3.51 glycine (MNXM29) + 0.01 Phosphatidylalanine SA2 (MNXM3692) + 0.01 Phosphatidylglycine SA2 (MNXM3695) + 0.01 Phosphatidylleucine SA2 (MNXM3696) + 0.15 Phosphatidyllysine SA2 (MNXM3697) + 8.72 L-glutamine (MNXM37) + 20000 ATP (MNXM3) + 0.76 dAMP (MNXM432) + 2.86 Minor teichoic acid (acetylgalactosamine glucose phosphate, n=30) (MNXM5305) + 0.01 NADP(+) (MNXM5) + 1.27 (2S,6S)-2,6-diaminopimelate (MNXM644) + 3.11 AMP (MNXM728294) + 4.06 L-isoleucine (MNXM728337) + 0.6 dGMP (MNXM736654) + 2.6 L-serine (MNXM737787) + 0.79 L-cysteine (MNXM738068) + 1.94 L-methionine (MNXM738804) + 3.88 L-arginine (MNXM739527) + 9.68 L-glutamate (MNXM741173) + 1.27 L-tryptophan (MNXM741553) + 3.33 L-phenylalanine (MNXM741664) + 2.3 L-tyrosine (MNXM76) + 0.01 NAD(+) (MNXM8) + 0.42 1,2-Daicylglycerol (Saureus) (MNXM91042) + 2.31 Phosphatidylglycerol (Saureus) (MNXM91683) + 2.51 Cardiolipin (Saureus) (MNXM92162) + 0.012068 Diglucosyl-diacylglycerol (SA) 2 (MNXM92278) + 0.89 Phosphatidylethanolamine (Saureus) (MNXM92561) + 0.01 SA Free Fatty Acids (MNXM92650) + 20000 H2O (WATER)
Not balanced or not checked.

The same reaction in each source database:
- BiGG: 20000 ADP C10H12N5O10P2 + 20000 H+ + 20000 Phosphate = BIOMASS + 0.01 10-Formyltetrahydrofolate + 1.27 LL-2,6-Diaminoheptanedioate + 0.38 N-Acetyl-D-glucosamine + 1.22 N-Acetyl-D-glucosamine 1-phosphate + 6.6 L-Alanine + 3.11 AMP C10H12N5O7P + 3.88 L-Arginine + 4.48 L-Asparagine + 4.48 L-Aspartate + 20000 ATP C10H12N5O13P3 + 2.2 CMP C9H12N3O8P + 0.79 L-Cysteine + 0.76 DAMP C10H12N5O6P + 0.53 DCMP C9H12N3O7P + 0.6 DGMP C10H12N5O7P + 0.73 DTMP C10H13N2O8P + 0.01 Flavin adenine dinucleotide oxidized + 0.23 D-Glucosamine 1-phosphate + 8.72 L-Glutamine + 9.68 L-Glutamate + 3.51 Glycine + 4.01 GMP C10H12N5O8P + 20000 H2O H2O + 1.45 L-Histidine + 4.06 L-Isoleucine + 5.21 L-Leucine + 5.45 L-Lysine + 1.94 L-Methionine + 0.01 5,10-Methylenetetrahydrofolate + 0.01 Nicotinamide adenine dinucleotide + 0.01 Nicotinamide adenine dinucleotide phosphate + 3.33 L-Phenylalanine + 2.12 L-Proline + 0.01 Putrescine + 2.6 L-Serine + 0.01 Spermidine + 0.01 5,6,7,8-Tetrahydrofolate + 2.54 L-Threonine + 1.27 L-Tryptophan + 2.3 L-Tyrosine + 1.78 UDP-N-acetylmuramate + 2.39 UMP C9H11N2O9P + 4.12 L-Valine + 0.42 1,2-Daicylglycerol (Saureus) + 0.01 SA Free Fatty Acids + 2.51 Cardiolipin (Saureus) + 0.012068 Diglucosyl-diacylglycerol (SA) 2 + 5.3 Glucosyl Phosphoglycerol (SA) + 0.01 Phosphatidylalanine SA2 + 0.89 Phosphatidylethanolamine (Saureus) + 2.31 Phosphatidylglycerol (Saureus) + 0.01 Phosphatidylglycine SA2 + 0.01 Phosphatidylleucine SA2 + 0.15 Phosphatidyllysine SA2 + 2.86 Minor teichoic acid (acetylgalactosamine glucose phosphate, n=30)

Names: SA biomass 7 without ions

Source identifiers: BiGG BIOMASS_SA_7b
MetaNetX MNXR142697
